Possible Homo sapiens genes, matched automatically to the figure's text: CASP8, CASP3, PTEN

Caption: Active Rb/E2F complexes bind to E2F sites within the promoters of several pro-apoptotic genes, repressing their transcription. Treatment of the U2OS ER-dnE2F1 cell line with 4-OHT results in the translocation of dnE2F1 to the nucleus where it displaces Rb/E2F complexes from their binding sites. The loss of Rb/E2F repression leads to the up-regulation of PTP-1B, SHP-2, and PTEN (and potentially other phosphatases), dephosphorylation of FAK, and stimulation of apoptosis through activation of caspase-8.
Paper: Protein Tyrosine Phosphatases PTP-1B, SHP-2, and PTEN Facilitate Rb/E2F-Associated Apoptotic Signaling. Liza D. Morales, et al. PLoS One. 2014;9(5):e97104. PMC4014576, Figure 6
Pathway figure: Protein Tyrosine Phosphatases PTP-1B, SHP-2, and PTEN Facilitate Rb/E2F-Associated Apoptotic Signaling
